Proposed pathways of Angiotensin II (Ang II)-induced maturation and activation of dendritic cells (DCs) mediated by E1
Ubiquitin-activating enzyme E1 inhibitor PYR41 attenuates angiotensin II-induced activation of dendritic cells via the IκBa/NF-κB and MKP1/ERK/STAT1 pathways. Chen Chen, et al. Immunology. 2014 Jun;142(2):307-319. PMC4008238, F9

Proposed pathways of Angiotensin II (Ang II)-induced maturation and activation of dendritic cells (DCs) mediated by E1. Our data show that Ang II increases E1 activation. On the one hand, E1 promotes degradation of mitogen-activated protein kinase phosphatase 1 (MKP-1) through the ubiquitin-mediated proteolytic pathway, which in turn enhances the activation of extracellular signal-regulated kinase (ERK)/ signal transducer and activator of transcription 1 (STAT1) pathways; On the other hand, E1 enhances K63-linked ubiquitination of tumour necrosis factor receptor-associated factor 6 (TRAF6) and nuclear factor-κB (NF-κB) essential modulator (NEMO), which results in activation of inhibitor of NF-κB kinase (IKK), degradation of inhibitor of NF-κB (IκBα) and activation of NF-κB leading to the maturation and activation of DCs in response to Ang II stimulation. While the E1 inhibitor PYR41 suppresses Ang II-induced actions on DCs.

Possible Homo sapiens genes, matched automatically to the figure's text: MAPK1, IKBKG, CHUK, NFKB1, TRAF6, DUSP1, STAT1
